2-oleoylglycerol
Rattus norvegicus, Comparative Toxicogenomics Database, MeSH C505247

Interactions in context:
- MGLL protein results in increased degradation of 2-oleoylglycerol (PMID 19515121)
- Nitroglycerin promotes the reaction [MGLL protein results in increased degradation of 2-oleoylglycerol] (PMID 19515121)
